Reaction: androst-5-ene-diol 3-sulfate + NADP(+) = H(+) + dehydroepiandrosterone 3-sulfate + NADPH
Mass and charge balanced.

The same reaction in each source database:
- SABIO-RK: H+ + NADPH + 3beta-Hydroxyandrost-5-en-17-one 3-sulfate = NADP+ + 3beta,17alpha-Dihydroxyandrost-5-ene sulfate

Names: 3(or 17)alpha-hydroxysteroid dehydrogenase
EC numbers: 1.1.1.209 (3(or 17)alpha-hydroxysteroid dehydrogenase)
Source identifiers: SABIO-RK 13077
MetaNetX MNXR131730
